MCHR2: pathway-derived functional interactions
Reactome functional interaction network. Organism: Homo sapiens.

MCHR2 is acted on by [catalysis, shared input] CYSLTR1, CYSLTR2.
MCHR2 is functionally linked, without direction, to [same complex, shared input] GNA11, GNA14, GNA15, GNAI1, GNAI2, GNAI3, GNAQ, GNAT3, GNB1, GNG2, PMCH.
MCHR2 is inhibited by (-) [inhibition] GPSM1, GPSM3.